Organisms with evidence: Enterobacter aerogenes, Escherichia coli K-12 substr. MG1655, Klebsiella pneumoniae, Rubrivivax gelatinosus
Source: MetaCyc

Steps:
1. citrate + an acetyl-holo [citrate lyase acyl-carrier protein] + H+ => a citryl-holo [citrate lyase acyl-carrier protein] + acetate (EC 2.8.3.10)
   enzyme: citrate CoA-transferase [Klebsiella pneumoniae], encoded by citF (P45413)
   enzyme: citrate-ACP transferase [Escherichia coli], encoded by citD (b0617) + citF (b0615) + citE (b0616); located in cytosol
2. a citryl-holo [citrate lyase acyl-carrier protein] => oxaloacetate + an acetyl-holo [citrate lyase acyl-carrier protein] + H+ (EC 4.1.3.34)
   enzyme: citryl-CoA lyase [Klebsiella pneumoniae], encoded by citE (P17725)
   enzyme: citryl-ACP lyase [Escherichia coli], encoded by citD (b0617) + citF (b0615) + citE (b0616); cofactors: Mg2+; located in cytosol

Genes (3): citF, citD, citE

Pathway name: citrate degradation

Identifier: PWY-6038
Pathway class: Carboxylic Acid Degradation
Linked pathways: citrate -> TCA cycle I (prokaryotic); an acetyl-holo [citrate lyase acyl-carrier protein] -> citrate lyase activation
Expected taxonomic range: Bacteria
References: PMID 11741334, 6354265, 4741546

Summary:
Citrate lyase is an anaerobic enzyme that catalyzes the cleavage of citrate to acetate and oxaloacetate [PMID 6354265] (see citrate degradation). Because the citrate molecule is very stable, it has to be activated by forming a thioester bond with the enzyme before cleavage can take place.

The enzyme is a complex of three subunits (in a 6:6:6 configuration), one of them a dedicated acyl carrier protein (acp). The acp protein is synthesized in an apo form, and is converted to its fully active form in two steps - first, a holo form is generated by the covalent binding of the prosthetic group 2'-(5''-phosphoribosyl)-3'-dephospho-CoA to a serine residue. Next, the holo form is acetylated, either by EC 6.2.1.22, [citrate (pro-3S)-lyase] ligase, which uses acetate as the donor, or by EC 2.3.1.49, deacetyl-[citrate-(pro-3S)-lyase] S-acetyltransferase, that uses S-acetyl phosphopantetheine as the acetyl donor (see citrate lyase activation).

The α subunit of the citrate lyase is EC 2.8.3.10, citrate CoA-transferase, an enzyme that catalyzes the exchange of the bound acetyl group with a citrate molecule, generating a citryl-[holo citrate lyase acyl-carrier protein] and releasing an acetate molecule. The β subunit, EC 4.1.3.34, citryl-CoA lyase, catalyzes the subsequent step, cleaving the bound citryl group, releasing oxaloacetate and regenerating an acetyl-[holo citrate lyase acyl-carrier protein]. Since the active form is regenrated, the enzyme can continuously catalyze the cleavage reaction.

Genes complementary to the bacterial citrate lyase β subunit have been identified in the mouse and human genomes [PMID 11741334]. The physiological role of these genes in eukaryotes is not known yet.

The sum of this pathway is described by EC 4.1.3.6, citrate (pro-3S)-lyase: citrate → acetate + oxaloacetate
